One subsystem of OptFlux repository model iAbaylyiV4, a genome-scale metabolic model of Acinetobacter baylyi ADP1: 2 reactions and 2 genes.
The model file names no subsystems; reactions are grouped by the subsystem or pathway that their identifiers have in BiGG, VMH, KEGG or MetaCyc, so a group may be only a fragment of its pathway.

1. allantoicase
   h2o + allantoate <=> (s)-ureidoglycolate + urea  (cytosol)
   Genes: alc

2. allophanate hydrolase
   urea-1-carboxylate + h2o => 2 nh4+ + 2 co2  (cytosol)
   Genes: ACIAD_RS11435

Genes: alc, ACIAD_RS11435

Subsystem: superpathway of allantoin degradation in yeast